One subsystem of sintGEM, a genome-scale metabolic model of Sungouiella intermedia: 70 reactions and 35 genes.

1. 3-methyl-2-oxobutanoate decarboxylase, EC 4.1.1.-, 4.1.1.1, 4.1.1.43, 4.1.1.74
   3-methyl-2-oxobutanoate + H+ -> CO2 + isobutyraldehyde  (cytoplasm)
   Genes: YDL080C [Seq_3511] or YDL080C [Seq_5169]
   Evidence: PMID 12902239

2. aldehyde dehydrogenase (isobutyl alcohol, NAD), EC 1.1.1.-, 1.1.1.1, 1.1.1.284
   H+ + isobutyraldehyde + NADH -> isobutanol + NAD  (cytoplasm)
   Genes: YMR083W [Seq_1427] or YMR083W [Seq_4855] or YMR083W [Seq_5413] or YDL168W [Seq_594]
   Evidence: PMID 12702265

3. aldehyde dehydrogenase (isobutyl alcohol, NADP), EC 1.1.1.2
   H+ + isobutyraldehyde + NADPH -> isobutanol + NADP(+)  (cytoplasm)
   Genes: YCR105W [Seq_4456] or YCR105W [Seq_461]
   Evidence: PMID 11742541, 12423374

4. aldehyde dehydrogenase (acetaldehyde, NADP), EC 1.2.1.4
   acetaldehyde + H2O + NADP(+) -> acetate + 2 H+ + NADPH  (cytoplasm)
   Genes: YER073W [Seq_3997]
   Evidence: PMID 15256563

5. acetyl-CoA synthetase, EC 6.2.1.1
   acetate + ATP + CoA -> acetyl-CoA + AMP + diphosphate  (cytoplasm)
   Genes: YAL054C [Seq_5400] or YAL054C [Seq_924]
   Evidence: PMID 8910545

6. aldehyde dehydrogenase (indole-3-acetaldehyde, NADP), EC 1.2.1.4
   H2O + indol-3-ylacetaldehyde + NADP(+) -> 2 H+ + indole-3-acetate + NADPH  (cytoplasm)
   Genes: YER073W [Seq_3997]

7. 3-methyl-2-oxopentanoate decarboxylase, EC 4.1.1.-, 4.1.1.1, 4.1.1.43, 4.1.1.74
   (S)-3-methyl-2-oxopentanoate + H+ -> 2-methylbutanal + CO2  (cytoplasm)
   Genes: YDL080C [Seq_3511] or YDL080C [Seq_5169]
   Evidence: PMID 12902239

8. aldehyde dehydrogenase (2-methylbutanol, NAD), EC 1.1.1.-, 1.1.1.1, 1.1.1.284
   2-methylbutanal + H+ + NADH -> 2-methylbutanol + NAD  (cytoplasm)
   Genes: YMR083W [Seq_1427] or YMR083W [Seq_4855] or YMR083W [Seq_5413] or YDL168W [Seq_594]
   Evidence: PMID 12702265

9. aldehyde dehydrogenase (2-methylbutanol, NADP), EC 1.1.1.-, 1.1.1.2
   2-methylbutanal + H+ + NADPH -> 2-methylbutanol + NADP(+)  (cytoplasm)
   Genes: YOR120W [Seq_1351] or YCR105W [Seq_4456] or YCR105W [Seq_461] or YOR120W [Seq_4948] or YOR120W [Seq_5221]
   Evidence: PMID 12210903, 12423374

10. 4-methyl-2-oxopentanoate decarboxylase, EC 4.1.1.-
   4-methyl-2-oxopentanoate + H+ -> 3-methylbutanal + CO2  (cytoplasm)
   Genes: YDL080C [Seq_3511] or YDL080C [Seq_5169]
   Evidence: PMID 12902239

11. aldehyde dehydrogenase (isoamyl alcohol, NAD), EC 1.1.1.-, 1.1.1.1, 1.1.1.284
   3-methylbutanal + H+ + NADH -> isoamylol + NAD  (cytoplasm)
   Genes: YMR083W [Seq_1427] or YMR083W [Seq_4855] or YMR083W [Seq_5413] or YDL168W [Seq_594]
   Evidence: PMID 12702265

12. aldehyde dehydrogenase (isoamyl alcohol, NADP), EC 1.1.1.2
   3-methylbutanal + H+ + NADPH -> isoamylol + NADP(+)  (cytoplasm)
   Genes: YCR105W [Seq_4456] or YCR105W [Seq_461]
   Evidence: PMID 11742541, 12423374

13. acetyl-CoA synthetase nuclear, EC 6.2.1.1
   acetate + ATP + CoA -> acetyl-CoA + AMP + diphosphate  (nucleus)
   Genes: YAL054C [Seq_5400] or YAL054C [Seq_924]
   Evidence: PMID 16857587

14. mitochondrial alcohol dehydrogenase, EC 1.1.1.1
   acetaldehyde + H+ + NADH -> ethanol + NAD  (mitochondrion)
   Genes: YMR083W [Seq_1427] or YMR083W [Seq_4855] or YMR083W [Seq_5413]
   Evidence: PMID 12499363

15. aldehyde dehydrogenase (2-methylbutanol, NAD), EC 1.1.1.1
   2-methylbutanal + H+ + NADH -> 2-methylbutanol + NAD  (mitochondrion)
   Genes: YMR083W [Seq_1427] or YMR083W [Seq_4855] or YMR083W [Seq_5413]
   Evidence: PMID 12499363

16. aldehyde dehydrogenase (2-phenylethanol, NAD), EC 1.1.1.-, 1.1.1.1, 1.1.1.284
   H+ + NADH + phenylacetaldehyde -> 2-phenylethanol + NAD  (cytoplasm)
   Genes: YMR083W [Seq_1427] or YMR083W [Seq_4855] or YMR083W [Seq_5413] or YDL168W [Seq_594]
   Evidence: PMID 12702265

17. aldehyde dehydrogenase (2-phenylethanol, NAD), EC 1.1.1.1
   H+ + NADH + phenylacetaldehyde -> 2-phenylethanol + NAD  (mitochondrion)
   Genes: YMR083W [Seq_1427] or YMR083W [Seq_4855] or YMR083W [Seq_5413]
   Evidence: PMID 12499363

18. aldehyde dehydrogenase (2-phenylethanol, NADP), EC 1.1.1.2
   H+ + NADPH + phenylacetaldehyde -> 2-phenylethanol + NADP(+)  (cytoplasm)
   Genes: YCR105W [Seq_4456] or YCR105W [Seq_461]
   Evidence: PMID 11742541, 12423374

19. aldehyde dehydrogenase (3-aminopropanal, NAD), EC 1.2.1.3
   3-aminopropanal + H2O + NAD -> beta-alanine + 2 H+ + NADH  (cytoplasm)
   Genes: YMR110C [Seq_5250] or YMR170C [Seq_3263]
   Evidence: PMID 12586697

20. aldehyde dehydrogenase (acetylaldehyde, NAD), EC 1.2.1.5
   acetaldehyde + H2O + NAD -> acetate + 2 H+ + NADH  (mitochondrion)
   Genes: YER073W [Seq_3997]
   Evidence: PMID 15256563

21. acetyl-CoA synthetase, EC 6.2.1.1
   acetate + ATP + CoA -> acetyl-CoA + AMP + diphosphate  (mitochondrion)
   Genes: YAL054C [Seq_5400] or YAL054C [Seq_924]

22. aldehyde dehydrogenase (acetylaldehyde, NADP), EC 1.2.1.5
   acetaldehyde + H2O + NADP(+) -> acetate + 2 H+ + NADPH  (mitochondrion)
   Genes: YER073W [Seq_3997]
   Evidence: PMID 15256563

23. aldehyde dehydrogenase (indole-3-acetaldehyde, NAD), EC 1.2.1.5
   H2O + indol-3-ylacetaldehyde + NAD -> 2 H+ + indole-3-acetate + NADH  (mitochondrion)
   Genes: YER073W [Seq_3997]

24. aldehyde dehydrogenase (indole-3-acetaldehyde, NADP), EC 1.2.1.5
   H2O + indol-3-ylacetaldehyde + NADP(+) -> 2 H+ + indole-3-acetate + NADPH  (mitochondrion)
   Genes: YER073W [Seq_3997]
   Evidence: PMID 9675847

25. aldehyde dehydrogenase (isoamyl alcohol, NAD), EC 1.1.1.1
   3-methylbutanal + H+ + NADH -> isoamylol + NAD  (mitochondrion)
   Genes: YMR083W [Seq_1427] or YMR083W [Seq_4855] or YMR083W [Seq_5413]
   Evidence: PMID 12499363

26. aldehyde dehydrogenase (isobutyl alcohol, NAD), EC 1.1.1.1
   H+ + isobutyraldehyde + NADH -> isobutanol + NAD  (mitochondrion)
   Genes: YMR083W [Seq_1427] or YMR083W [Seq_4855] or YMR083W [Seq_5413]
   Evidence: PMID 12499363

27. aldehyde dehydrogenase (phenylacetaldehyde, NAD), EC 1.2.1.3
   H2O + NAD + phenylacetaldehyde -> 2 H+ + NADH + phenylacetic acid  (cytoplasm)
   Genes: YMR170C [Seq_3263]
   Evidence: PMID 8801420

28. aldehyde dehydrogenase (tryptophol, NAD), EC 1.1.1.1
   H+ + indol-3-ylacetaldehyde + NADH -> NAD + tryptophol  (mitochondrion)
   Genes: YMR083W [Seq_1427] or YMR083W [Seq_4855] or YMR083W [Seq_5413]
   Evidence: PMID 12499363

29. Aminobutyraldehyde dehydrogenase, EC 1.2.1.5
   4-aminobutanal + H2O + NAD -> gamma-aminobutyrate + 2 H+ + NADH  (mitochondrion)
   Genes: YER073W [Seq_3997]

30. D-fructose 1-phosphate D-glyceraldehyde-3-phosphate-lyase, EC 4.1.2.13
   D-fructose 1-phosphate <-> D-glyceraldehyde + dihydroxyacetone phosphate  (cytoplasm)
   Genes: YKL060C [Seq_4943]

31. fructose-bisphosphate aldolase, EC 4.1.2.13
   D-fructose 1,6-bisphosphate <-> dihydroxyacetone phosphate + glyceraldehyde 3-phosphate  (cytoplasm)
   Genes: YKL060C [Seq_4943]
   Evidence: PMID 8435847

32. sedoheptulose 1,7-bisphosphate D-glyceraldehyde-3-phosphate-lyase, EC 4.1.2.13
   sedoheptulose 1,7-bisphosphate <-> D-erythrose 4-phosphate + dihydroxyacetone phosphate  (cytoplasm)
   Genes: YKL060C [Seq_4943]

33. triose-phosphate isomerase, EC 5.3.1.1
   dihydroxyacetone phosphate <-> glyceraldehyde 3-phosphate  (cytoplasm)
   Genes: YDR050C [Seq_4983]
   Evidence: PMID 6759603

34. glyceraldehyde-3-phosphate dehydrogenase, EC 1.2.1.12
   glyceraldehyde 3-phosphate + NAD + phosphate <-> 1,3-bisphospho-D-glycerate + H+ + NADH  (cytoplasm)
   Genes: YJR009C [Seq_1373] or YJR009C [Seq_784]
   Evidence: PMID 3905788

35. diphosphoglyceromutase, EC 5.4.2.11
   1,3-bisphospho-D-glycerate <-> 2,3-bisphospho-D-glyceric acid + H+  (cytoplasm)
   Genes: YKL152C [Seq_4962]
   Evidence: PMID 6313356

36. phosphoglycerate kinase, EC 2.7.2.3
   1,3-bisphospho-D-glycerate + ADP <-> 3-phosphonato-D-glycerate(3-) + ATP  (cytoplasm)
   Genes: YCR012W [Seq_1913]
   Evidence: PMID 6347186

37. phosphoglycerate mutase, EC 5.4.2.11
   3-phosphonato-D-glycerate(3-) <-> 2-phospho-D-glyceric acid  (cytoplasm)
   Genes: YOR283W [Seq_1662] or YKL152C [Seq_4962]
   Evidence: PMID 3033435

38. enolase, EC 4.2.1.11
   2-phospho-D-glyceric acid <-> H2O + phosphoenolpyruvate  (cytoplasm)
   Genes: YPL281C [Seq_118] or Seq_1398 or YPL281C [Seq_766]
   Evidence: PMID 7520111

39. pyruvate kinase, EC 2.7.1.40
   ADP + H+ + phosphoenolpyruvate -> ATP + pyruvate  (cytoplasm)
   Genes: YOR347C [Seq_5168]
   Evidence: PMID 6185493

40. pyruvate decarboxylase, EC 4.1.1.-, 4.1.1.1, 4.1.1.43, 4.1.1.74
   H+ + pyruvate -> acetaldehyde + CO2  (cytoplasm)
   Genes: YDL080C [Seq_3511] or YDL080C [Seq_5169]

41. acetaldehyde condensation, EC 4.1.1.-, 4.1.1.1, 4.1.1.43, 4.1.1.74
   2 acetaldehyde -> (R)-acetoin  (cytoplasm)
   Genes: YDL080C [Seq_3511] or YDL080C [Seq_5169]
   Evidence: PMID 12902239

42. pyruvate decarboxylase (acetoin-forming), EC 4.1.1.-, 4.1.1.1, 4.1.1.43, 4.1.1.74
   acetaldehyde + H+ + pyruvate -> (R)-acetoin + CO2  (cytoplasm)
   Genes: YDL080C [Seq_3511] or YDL080C [Seq_5169]
   Evidence: PMID 12902239

43. alcohol dehydrogenase, (acetaldehyde to ethanol), EC 1.1.1.1
   acetaldehyde + H+ + NADH -> ethanol + NAD  (cytoplasm)
   Genes: YMR083W [Seq_1427] or YMR083W [Seq_4855] or YMR083W [Seq_5413]
   Evidence: PMID 12499363

44. alcohol dehydrogenase (ethanol to acetaldehyde), EC 1.1.1.1
   ethanol + NAD -> acetaldehyde + H+ + NADH  (cytoplasm)
   Genes: YMR083W [Seq_1427] or YMR083W [Seq_4855] or YMR083W [Seq_5413]
   Evidence: PMID 12702265

45. acetaldehyde dehydrogenase, EC 1.2.1.3
   acetaldehyde + H2O + NAD -> acetate + H+ + NADH  (cytoplasm)
   Genes: YMR110C [Seq_5250] or YMR170C [Seq_3263] or YER073W [Seq_3997]

46. formaldehyde dehydrogenase, EC 1.1.1.-, 1.1.1.1, 1.1.1.284
   formaldehyde + glutathione + NAD -> H+ + NADH + S-formylglutathione  (cytoplasm)
   Genes: YDL168W [Seq_594]

47. glycine cleavage system, EC 1.4.4.2, 1.8.1.4, 2.1.2.10
   L-glycine + NAD + THF -> 5,10-methylenetetrahydrofolate + ammonium + CO2 + NADH  (mitochondrion)
   Genes: YAL044C [Seq_3000] and YDR019C [Seq_5046] and YFL018C [Seq_5119] and YMR189W [Seq_1684]

48. hexokinase (D-fructose:ATP), EC 2.7.1.1
   ATP + D-fructose -> ADP + D-fructose 6-phosphate + H+  (cytoplasm)
   Genes: YLR446W [Seq_1160] or YGL253W [Seq_4642]

49. glucose-6-phosphate isomerase, EC 5.3.1.9
   D-glucose 6-phosphate <-> D-fructose 6-phosphate  (cytoplasm)
   Genes: YBR196C [Seq_4227]
   Evidence: PMID 8435847

50. phosphofructokinase, EC 2.7.1.11
   ATP + D-fructose 6-phosphate -> ADP + D-fructose 1,6-bisphosphate + H+  (cytoplasm)
   Genes: YGR240C [Seq_1807] or YGR240C [Seq_4965]
   Evidence: PMID 3007939

51. fructose-bisphosphatase, EC 3.1.3.11
   D-fructose 1,6-bisphosphate + H2O -> D-fructose 6-phosphate + phosphate  (cytoplasm)
   Genes: YLR377C [Seq_2122]

52. hexokinase (D-glucose:ATP), EC 2.7.1.1, 2.7.1.2
   ATP + D-glucose -> ADP + D-glucose 6-phosphate + H+  (cytoplasm)
   Genes: YLR446W [Seq_1160] or YDR516C [Seq_4734] or YGL253W [Seq_4642]
   Evidence: PMID 6394965

53. phosphoglucomutase, EC 5.4.2.2
   D-glucose 6-phosphate <-> D-glucose 1-phosphate  (cytoplasm)
   Genes: YKL127W [Seq_2860]
   Evidence: PMID 18042468, 8119301

54. hexokinase (D-mannose:ATP), EC 2.7.1.1
   ATP + D-mannose -> ADP + D-mannose 6-phosphate + H+  (cytoplasm)
   Genes: YLR446W [Seq_1160] or YGL253W [Seq_4642]

55. indole-3-pyruvate decarboxylase, EC 4.1.1.-, 4.1.1.1, 4.1.1.43, 4.1.1.74
   H+ + indole-3-pyruvate -> CO2 + indol-3-ylacetaldehyde  (cytoplasm)
   Genes: YDL080C [Seq_3511] or YDL080C [Seq_5169]
   Evidence: PMID 12902239

56. aldehyde dehydrogenase (tryptophol, NAD), EC 1.1.1.-, 1.1.1.1, 1.1.1.284
   H+ + indol-3-ylacetaldehyde + NADH -> NAD + tryptophol  (cytoplasm)
   Genes: YMR083W [Seq_1427] or YMR083W [Seq_4855] or YMR083W [Seq_5413] or YDL168W [Seq_594]
   Evidence: PMID 12702265

57. phosphoenolpyruvate carboxykinase, EC 4.1.1.49
   ATP + oxaloacetate -> ADP + CO2 + phosphoenolpyruvate  (cytoplasm)
   Genes: YKR097W [Seq_2468]

58. phosphopentomutase, EC 5.4.2.2, 5.4.2.7
   alpha-D-ribose 1-phosphate(2-) <-> ribose-5-phosphate  (cytoplasm)
   Genes: YKL127W [Seq_2860] or YMR278W [Seq_90]

59. tetrahydrofolate aminomethyltransferase, EC 1.4.4.2, 1.8.1.4, 2.1.2.10
   5,10-methenyl-THF + H2O -> 5-formyltetrahydrofolic acid + H+  (mitochondrion)
   Genes: YAL044C [Seq_3000] and YDR019C [Seq_5046] and YFL018C [Seq_5119] and YMR189W [Seq_1684]

60. UDPglucose 4-epimerase, EC 5.1.3.2, 5.1.3.3
   UDP-D-glucose <-> UDP-D-galactose  (cytoplasm)
   Genes: YBR019C [Seq_2479] or YBR019C [Seq_3332]

61. glycine-cleavage complex (lipoamide), EC 1.4.4.2, 1.8.1.4, 2.1.2.10
   H+ + L-glycine + lipoamide -> CO2 + S(8)-aminomethyldihydrolipoamide  (mitochondrion)
   Genes: YAL044C [Seq_3000] and YDR019C [Seq_5046] and YFL018C [Seq_5119] and YMR189W [Seq_1684]

62. glycine-cleavage system (lipoamide), EC 1.4.4.2, 1.8.1.4, 2.1.2.10
   S(8)-aminomethyldihydrolipoamide + THF -> 5,10-methylenetetrahydrofolate + ammonium + dihydrolipoamide  (mitochondrion)
   Genes: YAL044C [Seq_3000] and YDR019C [Seq_5046] and YFL018C [Seq_5119] and YMR189W [Seq_1684]

63. glycine-cleavage complex (lipoamide), EC 1.2.4.2, 1.4.4.2, 1.8.1.4, 2.1.2.10, 2.3.1.61
   dihydrolipoamide + NAD -> H+ + lipoamide + NADH  (mitochondrion)
   Genes: (YAL044C [Seq_3000] and YDR019C [Seq_5046] and YFL018C [Seq_5119] and YMR189W [Seq_1684]) or (YDR148C [Seq_3016] and YFL018C [Seq_5119] and YIL125W [Seq_4922])

64. oxoglutarate dehydrogenase (lipoamide), EC 1.2.4.2, 1.8.1.4, 2.3.1.61
   2-oxoglutarate + H+ + lipoamide -> CO2 + S(8)-succinyldihydrolipoamide  (mitochondrion)
   Genes: YDR148C [Seq_3016] and YFL018C [Seq_5119] and YIL125W [Seq_4922]
   Evidence: PMID 10224250

65. oxoglutarate dehydrogenase (dihydrolipoamide S-succinyltransferase), EC 1.2.4.2, 1.8.1.4, 2.3.1.61
   CoA + S(8)-succinyldihydrolipoamide -> dihydrolipoamide + succinyl-CoA  (mitochondrion)
   Genes: YDR148C [Seq_3016] and YFL018C [Seq_5119] and YIL125W [Seq_4922]
   Evidence: PMID 2178788

66. glycine-cleavage complex (lipoylprotein), EC 1.4.4.2, 1.8.1.4, 2.1.2.10
   H+ + L-glycine + lipoylprotein -> CO2 + S(8)-aminomethyldihydrolipoylprotein  (mitochondrion)
   Genes: YAL044C [Seq_3000] and YDR019C [Seq_5046] and YFL018C [Seq_5119] and YMR189W [Seq_1684]

67. glycine-cleavage complex (lipoylprotein), EC 1.4.4.2, 1.8.1.4, 2.1.2.10
   S(8)-aminomethyldihydrolipoylprotein + THF -> 5,10-methylenetetrahydrofolate + ammonium + dihydrolipoylprotein  (mitochondrion)
   Genes: YAL044C [Seq_3000] and YDR019C [Seq_5046] and YFL018C [Seq_5119] and YMR189W [Seq_1684]

68. glycine-cleavage complex (lipoylprotein), EC 1.4.4.2, 1.8.1.4, 2.1.2.10
   dihydrolipoylprotein + NAD -> H+ + lipoylprotein + NADH  (mitochondrion)
   Genes: YAL044C [Seq_3000] and YDR019C [Seq_5046] and YFL018C [Seq_5119] and YMR189W [Seq_1684]

69. phosphofructokinase (s7p), EC 2.7.1.11
   ATP + sedoheptulose 7-phosphate -> ADP + H+ + sedoheptulose 1,7-bisphosphate  (cytoplasm)
   Genes: YGR240C [Seq_1807] or YGR240C [Seq_4965]

70. sedoheptulose bisphosphatase, EC 3.1.3.37
   sedoheptulose 1,7-bisphosphate -> phosphate + sedoheptulose 7-phosphate  (cytoplasm)
   Genes: YKR043C [Seq_1778]
   Evidence: PMID 21663798, 22672422

Subsystem: Glycolysis